Irr regulon
Bradyrhizobium sp. BTAi1, RegPrecise 3

Biological process: Iron homeostasis
Effector: Heme
Regulator family: FUR
Regulator locus tag: BBta_0071
Regulog: Irr - Rhizobiales
Regulator type: Transcription factor
Regulation mode: repressor
Size: 11 genes in 5 operons
Method: comparative genomics reconstruction; positions are relative to the first gene's start codon

Regulated operons:
- bfd-bfr. Site: AGaTTgGAATAgcTtcAAAag at 94 (score 4.3). Genes: bfd (BBta_6243): [2Fe-2S]-binding protein, bacterioferritin; bfr (BBta_6242): Bacterioferritin.
- mbfA. Site: ACTTTAGAAGCGTTCTAAACA at -58 (score 6). Genes: mbfA (BBta_7128): membrane-bound ferritin.
- feoA-feoB. Site: TGTTTAAAATCGCTCTAAGAT at -79 (score 5.1). Genes: feoA (BBta_6109): Ferrous iron transport protein A; feoB (BBta_6110): Ferrous iron transport protein B.
- BBta_0071. Site: AGTTTAGGGGCGTTCTAGATC at -102 (score 4.3). Genes: BBta_0071: Iron-responsive regulator Irr.
- fiu-piuC-exbB2-exbD2-tonB2. Sites: GTTTTAGAACGATTTCAAGTT at -199 (score 4.9); TTTTTAGAATTGTTTTGATCT at -157 (score 5). Genes: fiu (BBta_3540): TonB-dependent siderophore recepror; piuC (BBta_3541): Hydrolase, involved in iron uptake; exbB2 (BBta_3543): Ferric siderophore transport system, proton channel; exbD2 (BBta_3544): biopolymer transport protein ExbD; tonB2 (BBta_3545): Ferric siderophore transport system energy transducer.
